Organism: Homo sapiens

Complexes listed under this subunit:
[this subunit] x2 [PDB; PDB:7e5n, PDB:7e5m, PDB:7pee]

Subunit: TACSTD2